MNXR163613: GDP-D-mannose:1-phosphatidyl-1D-myo-inositol 2-alpha-D-mannosyltransferase

Reaction: GDP (MNXM1103287) + Phosphatidyl-myo-inositol monomannoside (MNXM520354) = 1-Phosphatidyl-D-myo-inositol (MNXM730330) + GDP-D-mannose (MNXM731352)
Not balanced or not checked.
Compounds:
- GDP (MNXM1103287; keggG:G10620)
- Phosphatidyl-myo-inositol monomannoside (MNXM520354; keggG:G11291)
- 1-Phosphatidyl-D-myo-inositol (MNXM730330; keggC:C01194), C11H17O13P*2, charge 0, SMILES [*]C(=O)OCC(COP(=O)(O)O[C@@H]1[C@H](O)[C@H](O)[C@@H](O)[C@H](O)[C@H]1O)OC([*])=O
- GDP-D-mannose (MNXM731352; keggG:G10614)
EC numbers: 2.4.1.345 (phosphatidyl-myo-inositol alpha-mannosyltransferase)

The same reaction in each source database:
- KEGG R12038 (GDP-D-mannose:1-phosphatidyl-1D-myo-inositol 2-alpha-D-mannosyltransferase): GDP-D-mannose + 1-Phosphatidyl-D-myo-inositol <=> GDP + Phosphatidyl-myo-inositol monomannoside
